Pathway: AMP biosynthesis via de novo pathway
Organism: Ricinus communis (Castor bean)

Class: Purine metabolism

Sub-pathway: AMP from IMP
Step 1 of 2: Adenylosuccinate synthetase 1, chloroplastic, gene PURA1, UniProt B9TAD0, EC 6.3.4.4
  IMP + L-aspartate + GTP = N(6)-(1,2-dicarboxyethyl)-AMP + GDP + phosphate + 2 H(+) [RHEA:15753]
  Cofactors: Mg(2+)
  Location: Plastid, chloroplast
  Function: Plays an important role in the de novo pathway and in the salvage pathway of purine nucleotide biosynthesis. Catalyzes the first committed step in the biosynthesis of AMP from IMP (By similarity).
  Evidence for the pathway: by sequence model
Step 1 of 2: Adenylosuccinate synthetase 2, chloroplastic, gene PURA2, UniProt B9SL58, EC 6.3.4.4
  IMP + L-aspartate + GTP = N(6)-(1,2-dicarboxyethyl)-AMP + GDP + phosphate + 2 H(+) [RHEA:15753]
  Cofactors: Mg(2+)
  Location: Plastid, chloroplast
  Evidence for the pathway: by sequence model
